Organism: Acinetobacter baumannii (strain AYE)

Sub-pathway: L-histidine from 5-phospho-alpha-D-ribose 1-diphosphate
Step 1 of 9: ATP phosphoribosyltransferase regulatory subunit, gene hisZ (ABAYE2593), UniProt B0VAI1
  Location: Cytoplasm
  Function: Required for the first step of histidine biosynthesis. May allow the feedback regulation of ATP phosphoribosyltransferase activity by histidine.
  Evidence for the pathway: by sequence model
Step 4 of 9: 1-(5-phosphoribosyl)-5-[(5-phosphoribosylamino)methylideneamino] imidazole-4-carboxamide isomerase, gene hisA (ABAYE0250), UniProt B0V8R7, EC 5.3.1.16
  1-(5-phospho-beta-D-ribosyl)-5-[(5-phospho-beta-D-ribosylamino)methylideneamino]imidazole-4-carboxamide = 5-[(5-phospho-1-deoxy-D-ribulos-1-ylimino)methylamino]-1-(5-phospho-beta-D-ribosyl)imidazole-4-carboxamide [RHEA:15469]
  Location: Cytoplasm
  Evidence for the pathway: by sequence model
Step 6 of 9: Imidazoleglycerol-phosphate dehydratase, gene hisB (ABAYE0254), UniProt B0V8S1, EC 4.2.1.19
  D-erythro-1-(imidazol-4-yl)glycerol 3-phosphate = 3-(imidazol-4-yl)-2-oxopropyl phosphate + H2O [RHEA:11040]
  Location: Cytoplasm
  Evidence for the pathway: by sequence model
Step 7 of 9: Histidinol-phosphate aminotransferase, gene hisC (ABAYE3130), UniProt B0V7Q2, EC 2.6.1.9
  L-histidinol phosphate + 2-oxoglutarate = 3-(imidazol-4-yl)-2-oxopropyl phosphate + L-glutamate [RHEA:23744]
  Cofactors: pyridoxal 5'-phosphate
  Evidence for the pathway: by sequence model

Pathway: L-histidine biosynthesis (amino-acid biosynthesis) in Acinetobacter baumannii (strain AYE).
